superpathway of purine biosynthesis and salvage pathways

Organism: Saccharomyces cerevisiae S288C
Source: YeastPathways SGD 22.5

Identifier: PWY3O-285
Pathway class: Nucleoside and Nucleotide Degradation; Purine Nucleotide Biosynthesis
Sub-pathways: de novo biosynthesis of purine nucleotides; salvage pathways of guanine, xanthine and their nucleosides; salvage pathways of adenine, hypoxanthine and their nucleosides
References: PMID 22419079, 17052198, 1495962, 9822821

Summary:
Purine and pyrimidine nucleotides serve many diverse and essential roles in the cell. They are precursors to DNA, RNA, and many important metabolites (e.g. CDP-diacylglycerol). In addition, nucleotides can be used as an energy source (primarily as ATP), signaling molecules, and cofactor components (e.g. coenzyme A).

In yeast and most eukaryotes, purine nucleotides levels are maintained via a combination of de novo synthesis and salvage pathways. The salvage pathways utilize purine bases and nucleosides taken up from the environment or formed from metabolism to synthesize purine nucleoside monophosphates. Compared to the de novo pathway, where 5-phosphoribosyl-1-pyrophosphate (PRPP) is converted to the adenylic/guanylic nucleotide precursor inosine 5-monophosphate (IMP) over many ATP-consuming steps, the salvage pathways synthesize IMP, GMP, and AMP directly from PRPP and a purine base via the action of purine phosphoribosyltransferases. 

When purines are abundant in the growth medium, the salvage pathways are the preferred routes of purine nucleotide synthesis. In S. cerevisiae, most of the ADE genes responsible for de novo synthesis of IMP and AMP are repressed in response to extracellular adenine, whereas extracellular guanine strongly represses the IMD genes responsible for the rate-limiting step of GMP synthesis. Adenine limitation, on the other hand, results in derepression of ADE genes and active de novo purine biosynthesis. Adenine-repressible transcriptional activation of ADE genes is mediated by the transcription factors Bas1p and Pho2p.

References: [PMID 22419079][PMID 17052198][PMID 1495962][PMID 9822821]

Steps:
[salvage pathways of guanine, xanthine and their nucleosides]
1. H+ + H2O + guanine => ammonium + xanthine (EC 3.5.4.3; GUANINE-DEAMINASE-RXN)
   enzyme: guanine deaminase, encoded by GUD1 (YDL238C); evidence: experimental, PMID 15565584
   enzyme: GUanine Deaminase, encoded by GUD1 (YDL238C)
2. xanthine + 5-phospho-α-D-ribose 1-diphosphate => XMP + diphosphate (EC 2.4.2.22; XANPRIBOSYLTRAN-RXN)
   enzyme: xanthine phosphoribosyl transferase, encoded by XPT1 (YJR133W)
3. guanine + 5-phospho-α-D-ribose 1-diphosphate => GMP + diphosphate (EC 2.4.2.8; GUANPRIBOSYLTRAN-RXN)
   enzyme: guanine phosphoribosyltransferase, encoded by HPT1 (YDR399W); cofactors: Mg2+; Km guanine 18 µM, 5-phospho-α-D-ribose 1-diphosphate 50 µM; evidence: experimental, PMID 371963, 6170313
   enzyme: xanthine phosphoribosyl transferase, encoded by XPT1 (YJR133W)
   follows step 1
[de novo biosynthesis of purine nucleotides]
4. 5-phospho-α-D-ribose 1-diphosphate + L-glutamine + H2O <=> 5-phospho-β-D-ribosylamine + diphosphate + L-glutamate (EC 2.4.2.14; PRPPAMIDOTRANS-RXN)
   enzyme: phosphoribosylpyrophosphate amidotransferase, encoded by ADE4 (YMR300C); cofactors: Mg2+; inhibited by ADP (competitive), Fe2+, ITP, ATP, Co2+, Zn2+, Ca2+, GTP, AMP (allosteric); Km 5-phospho-α-D-ribose 1-diphosphate 110 µM, L-glutamine 1250 µM; evidence: experimental, PMID 6376509, 4322810
5. ATP + 5-phospho-β-D-ribosylamine + glycine => H+ + ADP + phosphate + N1-(5-phospho-β-D-ribosyl)glycinamide (EC 6.3.4.13; GLYRIBONUCSYN-RXN)
   enzyme: phosphoribosylglycinamidine synthetase, encoded by ADE5,7 (YGL234W); cofactors: Mg2+, K+; inhibited by AMP (competitive); evidence: experimental, PMID 8600995
6. an N10-formyltetrahydrofolate + N1-(5-phospho-β-D-ribosyl)glycinamide <=> a tetrahydrofolate + N2-formyl-N1-(5-phospho-β-D-ribosyl)glycinamide + H+ (EC 2.1.2.2; GART-RXN)
   enzyme: phosphoribosylglycinamide formyltransferase, encoded by ADE8 (YDR408C); evidence: experimental, PMID 4581491
7. ATP + N2-formyl-N1-(5-phospho-β-D-ribosyl)glycinamide + L-glutamine + H2O => H+ + L-glutamate + ADP + phosphate + 2-(formamido)-N1-(5-phospho-β-D-ribosyl)acetamidine (EC 6.3.5.3; FGAMSYN-RXN)
   enzyme: phosphoribosylformylglycinamidine synthetase, encoded by ADE6 (YGR061C); evidence: experimental, PMID 1743513
8. ATP + 2-(formamido)-N1-(5-phospho-β-D-ribosyl)acetamidine => H+ + ADP + phosphate + 5-amino-1-(5-phospho-β-D-ribosyl)imidazole (EC 6.3.3.1; AIRS-RXN)
   enzyme: phosphoribosylformylglycinamidine cyclo-ligase, encoded by ADE5,7 (YGL234W); cofactors: Mg2+, K+; inhibited by AMP (competitive); evidence: experimental, PMID 8600995
9. 5-amino-1-(5-phospho-β-D-ribosyl)imidazole + CO2 <=> 2 H+ + 5-amino-1-(5-phospho-D-ribosyl)imidazole-4-carboxylate (EC 4.1.1.21; AIRCARBOXY-RXN)
   enzyme: phosphoribosylaminoimidazole carboxylase, encoded by ADE2 (YOR128C); evidence: experimental, PMID 2253890
10. ATP + 5-amino-1-(5-phospho-D-ribosyl)imidazole-4-carboxylate + L-aspartate => H+ + ADP + phosphate + 5'-phosphoribosyl-4-(N-succinocarboxamide)-5-aminoimidazole (EC 6.3.2.6; SAICARSYN-RXN)
   enzyme: phosphoribosylaminoimidazolesuccinocarboxamide synthase, encoded by ADE1 (YAR015W); cofactors: Mg2+; inhibited by 5-amino-1-(5-phospho-D-ribosyl)imidazole-4-carboxamide (competitive), UTP, 5-amino-1-(5-phospho-β-D-ribosyl)imidazole (competitive), CTP; evidence: experimental. Note: Phosphoribosylamidoimidazole-succinocarboxamide synthase catalyzes the seventh reaction in purine biosynthesis. The enzyme from yeast has been crystallized [PMID 9551557, 1420588, 2684279].
11. 5'-phosphoribosyl-4-(N-succinocarboxamide)-5-aminoimidazole => fumarate + 5-amino-1-(5-phospho-D-ribosyl)imidazole-4-carboxamide (EC 4.3.2.2; AICARSYN-RXN)
   enzyme: 5'-phosphoribosyl-4-(N-succinocarboxamide)-5-aminoimidazole lyase, encoded by ADE13 (YLR359W); evidence: experimental
12. an N10-formyltetrahydrofolate + 5-amino-1-(5-phospho-D-ribosyl)imidazole-4-carboxamide => a tetrahydrofolate + 5-formamido-1-(5-phospho-D-ribosyl)-imidazole-4-carboxamide (EC 2.1.2.3; AICARTRANSFORM-RXN)
   enzyme: phosphoribosylaminoimidazolecarboxamide formyltransferase, encoded by ADE17 (YMR120C), ADE16 (YLR028C); evidence: experimental, PMID 10877846
13. 5-formamido-1-(5-phospho-D-ribosyl)-imidazole-4-carboxamide => IMP + H2O (EC 3.5.4.10; IMPCYCLOHYDROLASE-RXN)
   enzyme: inosine monophosphate cyclohydrolase, encoded by ADE17 (YMR120C), ADE16 (YLR028C); evidence: experimental, PMID 10877846
14. L-aspartate + IMP + GTP => 2 H+ + adenylo-succinate + phosphate + GDP (EC 6.3.4.4; ADENYLOSUCCINATE-SYNTHASE-RXN)
   enzyme: adenylosuccinate synthetase, encoded by ADE12 (YNL220W); cofactors: Mg2+; inhibited by ATP, GMP (competitive), chloride, Zn2+, ADP, hydroxylamine (competitive), GDP (competitive), Mn2+, AMP; evidence: experimental. Note: Adenylosuccinate synthetase catalyzes the first reaction in the synthesis of AMP [PMID 9668204, 10417315].
15. adenylo-succinate => fumarate + AMP (EC 4.3.2.2; AMPSYN-RXN)
   enzyme: adenylosuccinate lyase, encoded by ADE13 (YLR359W); evidence: experimental
16. AMP + ATP <=> 2 ADP (EC 2.7.4.3; ADENYL-KIN-RXN)
   enzyme: bifunctional uridylate/adenylate kinase, encoded by URA6 (YKL024C)
   enzyme: AMP kinase, encoded by ADK1 (YDR226W); cofactors: Mg2+; Km ADP 270 µM, ATP 54 µM, AMP 58 µM; evidence: experimental, PMID 3004985, 2848829
17. ADP + a reduced thioredoxin => dADP + an oxidized thioredoxin + H2O (EC 1.17.4.1; ADPREDUCT-RXN)
   enzyme: ADP reductase, encoded by RNR2 (YJL026W) + RNR4 (YGR180C) + RNR1 (YER070W); evidence: experimental, PMID 10716984
18. formate + ATP + H+ => CO2 + dATP + H2O (EC 1.1.98.6; RXN0-745)
19. dADP + ATP => dATP + ADP (EC 2.7.4.6; DADPKIN-RXN)
   enzyme: dADP kinase, encoded by YNK1 (YKL067W); evidence: experimental, PMID 1659321
   follows step 17
20. H2O + NAD+ + IMP <=> XMP + NADH + H+ (EC 1.1.1.205; IMP-DEHYDROG-RXN)
   enzyme: IMP dehydrogenase, encoded by IMD4 (YML056C), IMD3 (YLR432W), IMD2 (YHR216W)
   follows step 13
21. XMP + ammonia + ATP => GMP + AMP + diphosphate + H+ (EC 6.3.4.1; GMP-SYN-NH3-RXN)
   part of the overall reaction XMP + H2O + L-glutamine + ATP => 2 H+ + L-glutamate + GMP + diphosphate + AMP
   enzyme: GMP synthase, encoded by GUA1 (YMR217W); evidence: experimental, PMID 8112582
22. XMP + H2O + L-glutamine + ATP => 2 H+ + L-glutamate + GMP + diphosphate + AMP (EC 6.3.5.2; GMP-SYN-GLUT-RXN)
   enzyme: GMP synthase, encoded by GUA1 (YMR217W); evidence: experimental, PMID 8112582
   follows step 20
23. GMP + ATP <=> GDP + ADP (EC 2.7.4.8; GUANYL-KIN-RXN)
   enzyme: GMP kinase, encoded by GUK1 (YDR454C); cofactors: Mg2+; Km GDP 97 µM, ADP 17 µM, GMP 91 µM, ATP 200 µM; evidence: experimental, PMID 6118179, 1334480, 8910414
   follows step 21
24. GDP + a reduced thioredoxin => dGDP + an oxidized thioredoxin + H2O (EC 1.17.4.1; GDPREDUCT-RXN)
   enzyme: GDP reductase, encoded by RNR2 (YJL026W) + RNR4 (YGR180C) + RNR1 (YER070W); evidence: experimental, PMID 10716984
25. dGDP + ATP => dGTP + ADP (EC 2.7.4.6; DGDPKIN-RXN)
   enzyme: dGDP kinase, encoded by YNK1 (YKL067W); Km dGDP 250 µM; evidence: experimental, PMID 1659321
26. GDP + ATP => GTP + ADP (EC 2.7.4.6; GDPKIN-RXN)
   enzyme: GDP kinase, encoded by YNK1 (YKL067W); evidence: experimental, PMID 1659321
   follows step 23
27. formate + GTP + H+ => dGTP + CO2 + H2O (EC 1.1.98.6; RXN0-746)
[salvage pathways of adenine, hypoxanthine and their nucleosides]
28. 5-phospho-α-D-ribose 1-diphosphate + adenine => diphosphate + AMP (EC 2.4.2.7; ADENPRIBOSYLTRAN-RXN)
   enzyme: adenine phosphoribosyltransferase, encoded by APT2 (YDR441C)
   enzyme: adenine phosphoribosyltransferase, encoded by APT1 (YML022W); Km adenine 6 µM, 5-phospho-α-D-ribose 1-diphosphate 15 µM; evidence: experimental, PMID 9357956
29. H+ + H2O + adenine => ammonium + hypoxanthine (EC 3.5.4.2; ADENINE-DEAMINASE-RXN)
   enzyme: adenine aminohydrolase, encoded by AAH1 (YNL141W); evidence: computational, PMID 15189570
30. inosine + phosphate <=> α-D-ribose-1-phosphate + hypoxanthine (EC 2.4.2.1; INOPHOSPHOR-RXN)
   enzyme: inosine phosphorylase, encoded by PNP1 (YLR209C); Km inosine 166 µM; kcat inosine 38 /s; evidence: experimental, PMID 11466296
31. 5-phospho-α-D-ribose 1-diphosphate + hypoxanthine => diphosphate + IMP (EC 2.4.2.8; HYPOXANPRIBOSYLTRAN-RXN)
   enzyme: xanthine phosphoribosyl transferase, encoded by XPT1 (YJR133W)
   enzyme: hypoxanthine phosphoribosyltransferase, encoded by HPT1 (YDR399W); cofactors: Mg2+; Km hypoxanthine 23 µM, 5-phospho-α-D-ribose 1-diphosphate 50 µM; evidence: experimental, PMID 371963, 6170313
   follows step 29
32. adenosine + ATP => H+ + AMP + ADP (EC 2.7.1.20; ADENOSINE-KINASE-RXN)
   enzyme: adenosine kinase, encoded by ADO1 (YJR105W)
33. H+ + AMP + H2O => IMP + ammonium (EC 3.5.4.17, 3.5.4.6; AMP-DEAMINASE-RXN)
   enzyme: AMD1, encoded by AMD1 (YML035C)
   follows step 28
34. IMP + H2O => inosine + phosphate (EC 3.1.3.99, 3.1.3.5; RXN-7607)
   no enzyme is linked to this step in the database
   follows step 31

Genes (36): GUD1, XPT1, HPT1, ADE4, ADE57, ADE8, ADE6, ADE2, ADE1, ADE13, ADE17, ADE16, ADE12, URA6, ADK1, RNR2, RNR4, RNR1, YNK1, IMD4, IMD3, IMD2, GUA1, GUK1, APT2, APT1, AAH1, PNP1, ADO1, AMD1, ADK2, RNR3, ISN1, TRX1, TRX2, TRX3
